Network analysis
Impact of pigment dispersion on trabecular meshwork cells. Chao Wang, et al. Graefes Arch Clin Exp Ophthalmol. ;257(6):1217-1230. PMC7847180, Fig. 8

Network analysis. The Rho signaling pathway played a central role in the response to pigment exposure, and was activated via stimulation of TGF-ß and IGF-1. Activation of the Rho pathway resulted in MLC upregulation, predicted to lead to actin stress fiber polymerization and focal adhesion formation. This process would likely result in increased cellular contraction and decreased cellular migration, as well as inhibition of phagocytosis. Key tight junction genes, including OCLN and CLDN3, were upregulated after pigment exposure. Orange: upregulation, blue: downregulation

Possible Homo sapiens genes, matched automatically to the figure's text: EGF, IGFBP3, MB, FCGR3A, TGFBR1, NECTIN2, OCLN, ARHGAP12, RHOA, ARHGAP5, RND3, AFDN
